Caption: A simplified schematic of the hexosamine biosynthetic pathway (HBP) identifying the point of entry of glucose, fructose and glucosamine into the pathway. GFAT= glutamine:fructose-6-phospahte aminotransferase, the enzyme which controls flux of glucose into the HBP. OGT= O-linked N-acetylglucosamine transferase, the enzyme which transfers a single N-acetylglucosamine by O-glycosidic (O-GlcNAc) linkage to serine or threonine residues of proteins. O-GlcNAcase= the enzyme that reverses O-GlcNAc protein modification.
Paper: Hexosamine biosynthetic pathway activity in leptin resistant sucrose-drinking rats. Ruth B.S. Harris, et al. Physiol Behav. ;138:208-218. PMC4400807, F1
Pathway figure: A simplified schematic of the hexosamine biosynthetic pathway (HBP) identifying the point of entry of glucose, fructose and glucosamine into the pathway
